pyrrolopyrazine derivative biosynthetic gene cluster (FunBGCs FBGC00365)

Organism: Metarhizium majus ARSEF 297
Core enzymes: NRPS

Genes, in cluster order
- ppzB (DAC76717.1): major facilitator superfamily transporter PpzB
- ppzC (DAC76718.1): 2OG-Fe(II)-dependent dioxygenase PpzC
- ppzD (DAC76719.1): 2OG-Fe(II)-dependent dioxygenase PpzD
- ppzA (DAC76720.1): nonribosomal peptide synthetase PpzA
- ppzE (DAC76721.1): cytochrome P450 monooxygenase PpzE
- ppzF (DAC76722.1): hypothetical protein PpzF
- ppzG (DAC76723.1): cytochrome P450 monooxygenase PpzG

References: PMID 30452111, doi:10.1111/1462-2920.14483